Curated chemical-gene interactions, Comparative Toxicogenomics Database
Organism: Cavia porcellus

The compound results in increased activity of protein:
- AHR (PMID 25654323)

Compound: 3,4,3',4'-tetrachlorobiphenyl (MeSH C028451)
